Pathway: ppGpp biosynthesis
Organism: Escherichia coli (strain K12 / DH10B)

Class: Purine metabolism

Sub-pathway: ppGpp from GTP
Step 2 of 2: Guanosine-5'-triphosphate,3'-diphosphate pyrophosphatase, gene gppA (ECDH10B_3968), UniProt B1X9Z3, EC 3.6.1.40
  guanosine 3'-diphosphate 5'-triphosphate + H2O = guanosine 3',5'-bis(diphosphate) + phosphate + H(+) [RHEA:13073]
  Evidence for the pathway: by sequence model
